NSC 74859
Homo sapiens, Comparative Toxicogenomics Database, MeSH C520337

NSC 74859 affects the expression of protein:
- CDH1, MMP2, MMP9, VIM (PMID 25476160)

NSC 74859 results in decreased expression of protein:
- CASP3, CASP8 (PMID 24525192)
- CD274 (PMID 31883986)

NSC 74859 results in decreased expression of mRNA:
- IL1B, TGFB1 (PMID 31336132)

Interactions in context:
- [NSC 74859 results in decreased activity of STAT3 protein] which results in increased activity of CASP3 protein (PMID 24090995)
- Paclitaxel promotes the reaction [NSC 74859 results in decreased expression of CASP3 protein] (PMID 24525192)
- Paclitaxel promotes the reaction [NSC 74859 results in decreased expression of CASP8 protein] (PMID 24525192)
- NSC 74859 inhibits the reaction [dalcetrapib results in increased expression of CYP11B2 mRNA] (PMID 25617244)
- NSC 74859 inhibits the reaction [torcetrapib results in increased expression of CYP11B2 mRNA] (PMID 25617244)
- NSC 74859 inhibits the reaction [Thyroxine results in increased expression of IL1B mRNA] (PMID 31336132)
- NSC 74859 inhibits the reaction [Thyroxine results in increased phosphorylation of MAPK1 protein] (PMID 31336132)
- NSC 74859 inhibits the reaction [Thyroxine results in increased phosphorylation of MAPK3 protein] (PMID 31336132)
- NSC 74859 inhibits the reaction [Nicotine inhibits the reaction [Lipopolysaccharides results in increased phosphorylation of NFKBIA protein]] (PMID 20943775)
- [NSC 74859 co-treated with Resveratrol] results in decreased expression of PDL1 protein (PMID 31883986)
- NSC 74859 inhibits the reaction [Thyroxine results in increased expression of PDL1 protein] (PMID 31883986)
- NSC 74859 promotes the reaction [Resveratrol results in decreased expression of PDL1 protein] (PMID 31883986)
- NSC 74859 inhibits the reaction [torcetrapib results in increased expression of RARRES2 mRNA] (PMID 25617244)
- NSC 74859 inhibits the reaction [dalcetrapib results in increased expression of STAR mRNA] (PMID 25617244)
- NSC 74859 inhibits the reaction [torcetrapib results in increased expression of STAR mRNA] (PMID 25617244)
- NSC 74859 inhibits the reaction [Thyroxine results in increased phosphorylation of STAT3 protein] (PMID 31336132)
- NSC 74859 inhibits the reaction [Thyroxine results in increased expression of TGFB1 mRNA] (PMID 31336132)

Effects on cell and tissue processes:
- NSC 74859 results in decreased cell migration, in Liver, Cell Line, Tumor (PMID 25476160)
- [NSC 74859 results in decreased activity of STAT3 protein] which affects negative regulation of cell population proliferation, in T-Lymphocytes, Cell Line (PMID 24090995)
- NSC 74859 inhibits the reaction [dalcetrapib results in increased positive regulation of aldosterone biosynthetic process], in Adipocytes, Cell Line (PMID 25617244)
- NSC 74859 inhibits the reaction [torcetrapib results in increased positive regulation of aldosterone biosynthetic process], in Adipocytes, Cell Line (PMID 25617244)
- [NSC 74859 results in decreased activity of STAT3 protein] which affects positive regulation of cell death, in T-Lymphocytes, Cell Line (PMID 24090995)
- NSC 74859 inhibits the reaction [Nicotine inhibits the reaction [Lipopolysaccharides results in increased positive regulation of NF-kappaB transcription factor activity]], in Neural Stem Cells, Cell Line, Tumor (PMID 20943775)
- NSC 74859 affects the reaction [Resveratrol results in increased protein localization to nucleus], in Tongue, Cell Line, Tumor (PMID 31336132)
- NSC 74859 affects the reaction [[Resveratrol results in increased protein localization to nucleus] which results in increased import of PTGS2 protein], in Tongue, Cell Line, Tumor (PMID 31336132)
- NSC 74859 affects the reaction [[Resveratrol results in increased protein localization to nucleus] which results in increased import of PTGS2 protein], in Mouth, Gingiva, Cell Line, Tumor (PMID 31336132)
